FAM65B: innate immunity interactions
Curated in InnateDB. Organism: Homo sapiens.

- RHOA interacts with FAM65B (physical association). two hybrid, PMID 25416956
- RHOC interacts with FAM65B (physical association). two hybrid, PMID 25416956